NTE1 (Lysophospholipase NTE1, Q04958), Saccharomyces cerevisiae S288c

Lipid metabolism enzyme curated in SwissLipids (SLP:000000073). Curated reactions: 2.

- H2O + 1-acyl-sn-glycero-3-phosphocholine => H+ + sn-glycerol 3-phosphocholine + a fatty acid [RHEA:15178]
- 2 H2O + 1,2-diacyl-sn-glycero-3-phosphocholine => 2 a carboxylate + 2 H+ + choline alfoscerate [RHEA:32908]